Reaction: NADH (MNXM10) + 4,4-dimethyl-5alpha-cholest-8-en-3beta-ol (MNXM5534) + O2 (MNXM735438) = 4alpha-hydroxymethyl-4beta-methyl-5alpha-cholest-8-en-3beta-ol (MNXM726095) + NAD(+) (MNXM8)
Not balanced or not checked.
Compounds:
- NADH (MNXM10; chebi:57945), C21H27N7O14P2, charge -2, SMILES NC(=O)C1=CN([C@@H]2O[C@H](COP(=O)([O-])OP(=O)([O-])OC[C@H]3O[C@@H](N4C=NC5=C4N=CN=C5N)[C@H](O)[C@@H]3O)[C@@H](O)[C@H]2O)C=CC1
- 4,4-dimethyl-5alpha-cholest-8-en-3beta-ol (MNXM5534; chebi:87044), C29H50O, charge 0, SMILES CC(C)CCC[C@@H](C)[C@H]1CC[C@H]2C3=C(CC[C@]12C)[C@@]1(C)CC[C@H](O)C(C)(C)[C@@H]1CC3
- O2 (MNXM735438; chebi:15379), O2, charge 0, SMILES O=O
- 4alpha-hydroxymethyl-4beta-methyl-5alpha-cholest-8-en-3beta-ol (MNXM726095; chebi:87045), C29H50O2, charge 0, SMILES CC(C)CCC[C@@H](C)[C@H]1CC[C@H]2C3=C(CC[C@]12C)[C@@]1(C)CC[C@H](O)[C@@](C)(CO)[C@@H]1CC3
- NAD(+) (MNXM8; chebi:57540), C21H26N7O14P2, charge -1, SMILES NC(=O)C1=CC=C[N+]([C@@H]2O[C@H](COP(=O)([O-])OP(=O)([O-])OC[C@H]3O[C@@H](N4C=NC5=C4N=CN=C5N)[C@H](O)[C@@H]3O)[C@@H](O)[C@H]2O)=C1

The same reaction in each source database:
- ModelSEED: NADH + O2 + 4,4-Dimethyl-5alpha-cholesta-8-en-3beta-ol = NAD + 4alpha-hydroxymethyl-4beta-methyl-5alpha-cholesta-8-en-3beta-ol

Names: RXN66-15-(NAD); reac_1216

Source identifiers: ModelSEED rxn31017
MetaNetX MNXR179581
